Organism: Dinoroseobacter shibae (strain DSM 16493 / NCIMB 14021 / DFL 12)

Sub-pathway: dimethylallyl diphosphate from (2E)-4-hydroxy-3-methylbutenyl diphosphate
Step 1 of 1: 4-hydroxy-3-methylbut-2-enyl diphosphate reductase, gene ispH (Dshi_0188), UniProt A8LLC7, EC 1.17.7.4
  isopentenyl diphosphate + 2 oxidized [2Fe-2S]-[ferredoxin] + H2O = (2E)-4-hydroxy-3-methylbut-2-enyl diphosphate + 2 reduced [2Fe-2S]-[ferredoxin] + 2 H(+) [RHEA:24488]
  dimethylallyl diphosphate + 2 oxidized [2Fe-2S]-[ferredoxin] + H2O = (2E)-4-hydroxy-3-methylbut-2-enyl diphosphate + 2 reduced [2Fe-2S]-[ferredoxin] + 2 H(+) [RHEA:24825]
  Cofactors: [4Fe-4S] cluster
  Function: Catalyzes the conversion of 1-hydroxy-2-methyl-2-(E)-butenyl 4-diphosphate (HMBPP) into a mixture of isopentenyl diphosphate (IPP) and dimethylallyl diphosphate (DMAPP). Acts in the terminal step of the DOXP/MEP pathway for isoprenoid precursor biosynthesis.
  Evidence for the pathway: by sequence model

Sub-pathway: dimethylallyl diphosphate from isopentenyl diphosphate
Step 1 of 1: Isopentenyl-diphosphate Delta-isomerase, gene idi (Dshi_3527), UniProt A8LQ20, EC 5.3.3.2
  isopentenyl diphosphate = dimethylallyl diphosphate [RHEA:23284]
  Cofactors: Mg(2+), Mn(2+)
  Location: Cytoplasm
  Evidence for the pathway: by sequence model

Pathway: dimethylallyl diphosphate biosynthesis (isoprenoid biosynthesis) in Dinoroseobacter shibae (strain DSM 16493 / NCIMB 14021 / DFL 12).
